TIPRL (TIP41, TOR signaling pathway regulator-like (S. cerevisiae))
Signalling relations curated in SPIKE. Organism: Homo sapiens.

Downstream: TIPRL inhibits (-) PPP2CA by physical interaction [McConnell 2007, PMID 17384681]
Interacts with: PPP4C (Y2H) [PMID 17145710, 17353931]